Gamma-secretase complex (APH1A, PSEN1, PSENEN, NCSTN)

Organism: Homo sapiens

Subunits
Gamma-secretase subunit APH-1A (APH1A, UniProt Q96BI3). Essential subunit of the gamma-secretase complex, an endoprotease complex that catalyzes the intramembrane cleavage of integral proteins such as Notch receptors and APP (beta-amyloid precursor protein). It probably represents a stabilizing cofactor for the presenilin homodimer that promotes the formation of a stable complex.
Nicastrin (NCSTN, UniProt Q92542). Essential subunit of the gamma-secretase complex, an endoprotease complex that catalyzes the intramembrane cleavage of integral membrane proteins such as Notch receptors and APP (beta-amyloid precursor protein). It probably represents a stabilizing cofactor required for the assembly of the gamma-secretase complex.
Presenilin-1 (PSEN1, UniProt P49768), EC 3.4.23.-. Probable catalytic subunit of the gamma-secretase complex, an endoprotease complex that catalyzes the intramembrane cleavage of integral membrane proteins such as Notch receptors and APP (beta-amyloid precursor protein). Requires the other members of the gamma-secretase complex to have a protease activity. May play a role in intracellular signaling and gene expression or in linking chromatin to the nuclear membrane. Stimulates cell-cell adhesion though its association with the E-cadherin/catenin complex. Under conditions of apoptosis or calcium influx, cleaves E-cadherin promoting the disassembly of the E-cadherin/catenin complex and increasing the pool of cytoplasmic beta-catenin, thus negatively regulating Wnt signaling. May also play a role in hematopoiesis
Gamma-secretase subunit PEN-2 (PSENEN, UniProt Q9NZ42). Essential subunit of the gamma-secretase complex, an endoprotease complex that catalyzes the intramembrane cleavage of integral membrane proteins such as Notch receptors and APP (beta-amyloid precursor protein). Probably represents the last step of maturation of gamma-secretase, facilitating endoproteolysis of presenilin and conferring gamma-secretase activity.